Complex: eNoSc complex
Organism: Homo sapiens
Complex Portal accession: CPX-467
Also called: energy dependent nucleolar silencing complex; NML:SUV39H:SIR2L1 complex; KIAA0409:KMT1A:SIR2L1 complex

A chromatin silencing complex that recruits histone-modifying enzymes and upregulates silencing of rDNA in response to glucose starvation. Upon glucose starvation, elevation of NAD+/NADP+ ratio activates SIRT1, leading to histone H3 deacetylation followed by dimethylation of H3 at Lys-9 (H3K9me2) by SUV39H1 and the formation of silent chromatin in the rDNA locus. Glucose deprivation increases the affinity between SIRT1 and SUV39H1 and consequently strengthens the interaction between RRP8 and SIRT1.

Gene Ontology: negative regulation of transcription, DNA-templated (GO:0045892); cellular response to glucose starvation (GO:0042149); histone methyltransferase activity (H3-K9 specific) (GO:0046974); eNoSc complex (GO:0061773); histone reader activity (GO:0140566); regulation of transcription by glucose (GO:0046015); chromatin silencing at rDNA (GO:0000183); energy homeostasis (GO:0097009); negative regulation of cell cycle (GO:0045786); histone deacetylase activity (GO:0004407); rDNA binding (GO:0000182); nucleolus (GO:0005730); nucleosomal DNA binding (GO:0031492)

Components:
1. RRP8 (Ribosomal RNA-processing protein 8, UniProt O43159)
2. SUV39H1 (Histone-lysine N-methyltransferase SUV39H1, UniProt O43463)
3. SIRT1 (NAD-dependent protein deacetylase sirtuin-1, UniProt Q96EB6)

EC: 2.1.1.355
Rhea reactions: RHEA:60276
Reactome: R-HSA-427510
Evidence: physical interaction evidence used in manual assertion (ECO:0000353); intact:EBI-2012437
References: PMID 21471221